Possible Homo sapiens genes, matched automatically to the figure's text: ZBTB6, ARHGAP6, STAT3

Caption: Proposed model for the role of ZBTB6 in BC proliferation. ARHGAP6 could inhibit STAT3 activation and thus subsequent cell survival-related STAT3/Survivin and STAT3/c-Myc signaling pathways. In contrast, ZTBT6 can bind to the ARHGAP6 promoter and inhibit its transcription, thereby activating STAT3 and the subsequent STAT3/Survivin and STAT3/c-Myc signaling pathways, which in turn promotes breast cancer progression
Paper: ZBTB6 promotes breast cancer progression by inhibiting ARHGAP6 transcription and modulating the STAT3 signaling pathway. Xiaojiang Tang, et al. J Transl Med. 2025;23(NA). PMC11938789, F7
Pathway figure: The role of ZBTB6 in BC proliferation
